A KEGG ortholog group

Functional classification
KEGG Orthology (KO) > Brite Hierarchies > Protein families: signaling and cellular processes > Transporters
Transporters > Solute carrier family (SLC) > SLC21/ASLCO: Organic anion transporter

This ortholog is solute carrier organic anion transporter family, member 4A.
KEGG ortholog K14354
Symbol: SLCO4A

Genes in model organisms
Homo sapiens (human): SLCO4A1
Mus musculus (house mouse): Slco4a1
Drosophila melanogaster (fruit fly): Oatp26F
Caenorhabditis elegans (nematode): F53B1.8, Y70G10A.3
Rattus norvegicus (rat): Slco4a1
Danio rerio (zebrafish): slco4a1

Cross-references
TC: 2.A.60.1.9

References
Hagenbuch B and Meier PJ. Organic anion transporting polypeptides of the OATP/ SLC21 family: phylogenetic classification as OATP/ SLCO superfamily, new nomenclature and molecular/functional properties. Pflugers Arch 447:653-65 (2004) doi:10.1007/s00424-003-1168-y
